Reaction: kievitone-hydrate hydro-lyase
KEGG reaction R03622

## Equation
Kievitone hydrate <=> Kievitone + H2O

## Compounds
- H2O (C00001, H2O)
- Kievitone (C01590, C20H20O6)
- Kievitone hydrate (C02549, C20H22O7)

## Substrate-product pairs
- Kievitone / Kievitone hydrate (RC00966)

## Enzymes
- kievitone hydratase (EC 4.2.1.95)

## Cross-references
- RHEA: 23607
